A biochemical reaction

Equation
4-Deoxy-beta-D-gluc-4-enuronosyl-(1,3)-N-acetyl-D-galactosamine 6-sulfate + H2O <=> 5-Dehydro-4-deoxy-D-glucuronate + N-Acetyl-D-galactosamine 6-sulfate

Compounds
  H2O (C00001, H2O)
  5-Dehydro-4-deoxy-D-glucuronate (C04053, C6H8O6)
  N-Acetyl-D-galactosamine 6-sulfate (C04255, C8H15NO9S)
  4-Deoxy-beta-D-gluc-4-enuronosyl-(1,3)-N-acetyl-D-galactosamine 6-sulfate (C04865, C14H21NO14S)

Substrate-product pairs
  N-Acetyl-D-galactosamine 6-sulfate / 4-Deoxy-beta-D-gluc-4-enuronosyl-(1,3)-N-acetyl-D-galactosamine 6-sulfate (RC00049)
  5-Dehydro-4-deoxy-D-glucuronate / 4-Deoxy-beta-D-gluc-4-enuronosyl-(1,3)-N-acetyl-D-galactosamine 6-sulfate (RC02427)

This reaction is beta-D-4-deoxy-Delta4-GlcAp-(1->3)-D-GalNAc6S hydrolase.
KEGG reaction R10867

Enzymes
  unsaturated chondroitin disaccharide hydrolase (EC 3.2.1.180)

Orthologs
  unsaturated chondroitin disaccharide hydrolase (ugl, K18581)

Cross-references
  RHEA: 31650
